L-arabinose degradation IV (MetaCyc pathway; reactions matched in BKMS-react)

- D-arabinose 1-dehydrogenase (NAD+) (EC 1.1.1.116) [Saccharomyces cerevisiae S288C ARA2]; D-xylose 1-dehydrogenase (EC 1.1.1.175); L-arabinose 1-dehydrogenase [NAD(P)+] (EC 1.1.1.376); L-arabinose 1-dehydrogenase (EC 1.1.1.46); D-galactose 1-dehydrogenase (EC 1.1.1.48): L-arabinose + NAD+ = L-arabinono-1,4-lactone + NADH + H+
   note: natural substrates
   ids: KEGG R01757; MetaCyc L-ARABINOSE-1-DEHYDROGENASE-RXN,RXN-8774_WOP; SABIO-RK 1856; BRENDA BR29309,BR51098_WOP
- 2-dehydro-3-deoxy-L-pentonate aldolase (EC 4.1.2.18); 2-dehydro-3-deoxyglucarate aldolase (EC 4.1.2.20) [Escherichia coli K-12 garL]; 2-dehydro-3-deoxy-phosphogluconate/2-dehydro-3-deoxy-6-phosphogalactonate aldolase (EC 4.1.2.55): 2-Dehydro-3-deoxy-L-pentonate = pyruvate + glycolaldehyde
   note: natural substrates
   ids: KEGG R01784; MetaCyc 4.1.2.18-RXN; BRENDA BR349
- malate synthase (EC 2.3.3.9) [Homo sapiens CLYBL; Mus musculus Clybl; Saccharomyces cerevisiae S288C MLS1, DAL7; Escherichia coli K-12 aceB, glcB; Arabidopsis thaliana MLS]; isocitrate lyase (EC 4.1.3.1) [Saccharomyces cerevisiae S288C ICL1; Escherichia coli K-12 aceA; Arabidopsis thaliana ICL]: acetyl-CoA + glyoxylate + H2O = (S)-malate + CoA
   note: natural substrates
   ids: KEGG R00472; MetaCyc MALSYN-RXN; SABIO-RK 152; BRENDA BR47548,BS381320
- galactose 1-dehydrogenase (NADP+) (EC 1.1.1.120) [Homo sapiens DHDH; Mus musculus Dhdh]; D-xylose 1-dehydrogenase (NADP+, D-xylono-1,5-lactone-forming) (EC 1.1.1.179) [Homo sapiens DHDH; Mus musculus Dhdh]; L-arabinose 1-dehydrogenase [NAD(P)+] (EC 1.1.1.376); L-arabinose 1-dehydrogenase (EC 1.1.1.46): alpha-L-arabinopyranose + NADP+ = L-arabinono-1,4-lactone + NADPH + H+
   note: natural substrates
   ids: MetaCyc RXN-21507,RXN-8774; SABIO-RK 14861; BRENDA BR51098,BS187097,BS187101
-  (EC 1.2.99): glycolaldehyde + oxidized electron carrier = glycolate + reduced two electron carrier + H+
   note: natural substrates, generic
   ids: MetaCyc RXN-14642
- no enzyme assigned: L-arabinofuranose = L-arabinopyranose
   note: natural substrates
   ids: MetaCyc RXN-14809
- L-arabinonolactonase (EC 3.1.1.15); xylono-1,4-lactonase (EC 3.1.1.68): L-arabinono-1,4-lactone + H2O = L-arabinonate
   note: natural substrates
   ids: KEGG R02526; MetaCyc L-ARABINONOLACTONASE-RXN; BRENDA BR10646
- glyoxylate reductase (EC 1.1.1.26) [Saccharomyces cerevisiae S288C GOR1]; L-lactate dehydrogenase (EC 1.1.1.27) [Homo sapiens LDHAL6A, LDHAL6B, LDHA, LDHB, LDHC; Mus musculus Ldha, Ldhb, Ldhc; Bacillus subtilis subsp. subtilis str. 168 ldh]; D-lactate dehydrogenase (EC 1.1.1.28) [Escherichia coli K-12 ldhA]; glycerate dehydrogenase (EC 1.1.1.29) [Arabidopsis thaliana HPR]; glyoxylate reductase (NADP+) (EC 1.1.1.79) [Homo sapiens GRHPR; Mus musculus Grhpr; Saccharomyces cerevisiae S288C GOR1; Escherichia coli K-12 ghrA, ghrB; Arabidopsis thaliana GLYR1, GLYR2, HPR2, HPR3]; glycerol-3-phosphate dehydrogenase (NAD+) (EC 1.1.1.8) [Homo sapiens GPD1L, GPD1; Mus musculus Gpd1l, Gpd1; Saccharomyces cerevisiae S288C GPD1, GPD2; Arabidopsis thaliana DHAPRD, GLY1, At3g07690, GPDHC1]; hydroxypyruvate reductase (EC 1.1.1.81) [Homo sapiens GRHPR; Mus musculus Grhpr; Saccharomyces cerevisiae S288C GOR1; Escherichia coli K-12 ghrA, ghrB; Arabidopsis thaliana HPR2, HPR3]; oxaloglycolate reductase (decarboxylating) (EC 1.1.1.92); glycolate dehydrogenase (EC 1.1.99.14) [Escherichia coli K-12 glcD, glcE, glcF; Bacillus subtilis subsp. subtilis str. 168 glcD, glcF]: glycolate + NAD+ = glyoxylate + NADH + H+
   note: natural substrates
   ids: KEGG R00717; MetaCyc GLYCOLATE-REDUCTASE-RXN,RXN-23229_WOP; SABIO-RK 425; BRENDA BR29285
- L-Arabinonate dehydratase (EC 4.2.1.25); D-fuconate dehydratase (EC 4.2.1.67); L-fuconate dehydratase (EC 4.2.1.68) [Homo sapiens ENOSF1]: L-Arabinonate = 2-dehydro-3-deoxy-L-arabinonate + H2O
   note: natural substrates
   ids: KEGG R02522; MetaCyc L-ARABINONATE-DEHYDRATASE-RXN; BRENDA BR407
Gene names in square brackets are Swiss-Prot proteins with that EC number.